Quercetin (part 7 of 7)
Mus musculus, Comparative Toxicogenomics Database, MeSH D011794

- Quercetin inhibits the reaction [[myelin oligodendrocyte glycoprotein (35-55) co-treated with Pertussis Toxin co-treated with Freund's Adjuvant] results in increased positive regulation of inflammatory response], in Spinal Cord (PMID 38823456)
- Quercetin inhibits the reaction [lipopolysaccharide, E coli O55-B5 results in increased positive regulation of JNK cascade], in RAW 264.7 Cells (PMID 27257013)
- Quercetin inhibits the reaction [Dietary Fats results in increased positive regulation of macrophage chemotaxis], in Muscle, Skeletal (PMID 25614714)
- Quercetin inhibits the reaction [Dietary Fats results in increased positive regulation of macrophage migration], in Epididymis, Adipose Tissue, White (PMID 24465016)
- Quercetin results in increased positive regulation of melanin biosynthetic process, in Cheek, Hair Follicle (PMID 24318284)
- Quercetin inhibits the reaction [lipopolysaccharide, Escherichia coli O111 B4 results in increased positive regulation of microglial cell activation], in Hippocampus (PMID 28984087)
- Quercetin inhibits the reaction [lipopolysaccharide, Escherichia coli O111 B4 results in increased positive regulation of microglial cell activation], in Substantia Nigra (PMID 28984087)
- [Quercetin results in decreased activity of ANO1 protein] which results in decreased positive regulation of monoatomic ion transmembrane transport, in HEK293 Cells (PMID 25967872)
- [Quercetin results in decreased activity of TRPM7 protein] which results in decreased positive regulation of monoatomic ion transmembrane transport, in HEK293 Cells (PMID 25967872)
- Quercetin results in decreased positive regulation of monoatomic ion transmembrane transport, in Interstitial Cells of Cajal, Intestine, Small, Cells, Cultured (PMID 25967872)
- Quercetin inhibits the reaction [[myelin oligodendrocyte glycoprotein (35-55) co-treated with Pertussis Toxin co-treated with Freund's Adjuvant] results in increased positive regulation of monocyte extravasation], in Central Nervous System, Monocytes (PMID 38823456)
- Quercetin inhibits the reaction [Lipopolysaccharides results in increased positive regulation of myeloid dendritic cell activation], in Bone and Bones, Tibia, Femur, Bone Marrow, Dendritic Cells, Cells, Cultured (PMID 38823456)
- Quercetin inhibits the reaction [[Oxygen deficiency co-treated with Blood Glucose deficiency] results in increased positive regulation of neuron apoptotic process], in Hippocampus (PMID 16806698)
- [Quercetin results in decreased response to muscle activity] which results in decreased positive regulation of NF-kappaB transcription factor activity, in Muscle, Skeletal (PMID 27583449)
- Quercetin inhibits the reaction [Carbon Tetrachloride results in increased positive regulation of NIK/NF-kappaB signaling], in Liver (PMID 27601294)
- Quercetin inhibits the reaction [[Carbon Tetrachloride results in increased positive regulation of NIK/NF-kappaB signaling] which affects the localization of RELA protein], in Liver (PMID 27601294)
- Quercetin inhibits the reaction [nickel sulfate results in increased positive regulation of NIK/NF-kappaB signaling], in Liver (PMID 25957741)
- Quercetin inhibits the reaction [[nickel sulfate results in increased positive regulation of NIK/NF-kappaB signaling] which affects the localization of RELA protein], in Liver (PMID 25957741)
- Quercetin inhibits the reaction [lead acetate results in decreased positive regulation of nitric oxide biosynthetic process], in Brain (PMID 23855546)
- Quercetin inhibits the reaction [lipopolysaccharide, E coli O55-B5 results in increased positive regulation of nitric oxide biosynthetic process], in RAW 264.7 Cells (PMID 27257013)
- Quercetin inhibits the reaction [[lipopolysaccharide, E coli O55-B5 results in increased positive regulation of nitric oxide biosynthetic process] which results in increased secretion of Nitrogen Oxides], in RAW 264.7 Cells (PMID 27257013)
- Quercetin inhibits the reaction [Lipopolysaccharides results in increased positive regulation of nitric oxide biosynthetic process], in RAW 264.7 Cells (PMID 15832817)
- Quercetin inhibits the reaction [[Lipopolysaccharides results in increased positive regulation of nitric oxide biosynthetic process] which results in increased abundance of Nitrogen Oxides], in RAW 264.7 Cells (PMID 15832817)
- 7-oxozeanol inhibits the reaction [Quercetin results in increased positive regulation of p38MAPK cascade], in RAW 264.7 Cells (PMID 22711909)
- Quercetin analog inhibits the reaction [POMC protein modified form results in increased positive regulation of p38MAPK cascade], in Melanocytes, Cell Line, Tumor (PMID 26586997)
- Quercetin inhibits the reaction [lipopolysaccharide, E coli O55-B5 results in increased positive regulation of p38MAPK cascade], in RAW 264.7 Cells (PMID 27257013)
- Quercetin inhibits the reaction [nickel sulfate results in increased positive regulation of p38MAPK cascade], in Liver (PMID 25957741)
- Quercetin inhibits the reaction [Palmitic Acid results in decreased positive regulation of p38MAPK cascade], in Myoblasts, Macrophages, Cell Line (PMID 25614714)
- Quercetin results in increased positive regulation of p38MAPK cascade, in RAW 264.7 Cells (PMID 22711909)
- Quercetin results in decreased positive regulation of phosphatidylinositol 3-kinase signaling, in T-Lymphocytes, Tumor Cells, Cultured (PMID 25658812)
- Quercetin inhibits the reaction [lipopolysaccharide, E coli O55-B5 results in increased positive regulation of prostaglandin secretion], in RAW 264.7 Cells (PMID 27257013)
- Quercetin inhibits the reaction [[lipopolysaccharide, E coli O55-B5 results in increased positive regulation of prostaglandin secretion] which results in increased secretion of Dinoprostone], in RAW 264.7 Cells (PMID 27257013)
- Quercetin inhibits the reaction [Carbon Tetrachloride results in increased positive regulation of protein export from nucleus], in Hepatocytes (PMID 27601294)
- Quercetin inhibits the reaction [[Carbon Tetrachloride results in increased positive regulation of protein export from nucleus] which affects the localization of HMGB1 protein], in Hepatocytes (PMID 27601294)
- Quercetin inhibits the reaction [Lipopolysaccharides results in decreased positive regulation of protein import into nucleus], in Lung (PMID 23099361)
- Quercetin inhibits the reaction [[Lipopolysaccharides results in decreased positive regulation of protein import into nucleus] which affects the localization of FOXO3 protein], in Lung (PMID 23099361)
- Quercetin inhibits the reaction [nickel sulfate results in decreased positive regulation of protein import into nucleus], in Liver (PMID 25957741)
- Quercetin inhibits the reaction [[nickel sulfate results in decreased positive regulation of protein import into nucleus] which affects the localization of NFE2L2 protein], in Liver (PMID 25957741)
- Quercetin results in increased positive regulation of protein import into nucleus, in RAW 264.7 Cells (PMID 22711909)
- [Quercetin results in increased positive regulation of protein import into nucleus] which affects the localization of NR1H3 protein, in RAW 264.7 Cells (PMID 22711909)
- [Quercetin results in increased positive regulation of protein import into nucleus] which affects the localization of SP1 protein, in RAW 264.7 Cells (PMID 22711909)
- Quercetin results in decreased positive regulation of protein kinase B signaling, in T-Lymphocytes, Tumor Cells, Cultured (PMID 25658812)
- dorsomorphin inhibits the reaction [Quercetin results in increased positive regulation of protein localization to plasma membrane], in 3T3-L1 Cells (PMID 24465016)
- dorsomorphin inhibits the reaction [[Quercetin results in increased positive regulation of protein localization to plasma membrane] which affects the localization of SLC2A4 protein], in 3T3-L1 Cells (PMID 24465016)
- Quercetin inhibits the reaction [Dietary Fats results in decreased positive regulation of protein localization to plasma membrane], in Epididymis, Adipose Tissue, White (PMID 24465016)
- Quercetin inhibits the reaction [[Dietary Fats results in decreased positive regulation of protein localization to plasma membrane] which affects the localization of SLC2A4 protein], in Epididymis, Adipose Tissue, White (PMID 24465016)
- Quercetin results in increased positive regulation of protein localization to plasma membrane, in 3T3-L1 Cells (PMID 24465016)
- [Quercetin results in increased positive regulation of protein localization to plasma membrane] which affects the localization of SLC2A4 protein, in 3T3-L1 Cells (PMID 24465016)
- Quercetin inhibits the reaction [4-nitrophenol results in increased positive regulation of reactive oxygen species biosynthetic process], in Testis (PMID 23997041)
- Quercetin inhibits the reaction [[4-nitrophenol results in increased positive regulation of reactive oxygen species biosynthetic process] which results in increased abundance of Hydroxyl Radical], in Testis (PMID 23997041)
- Quercetin inhibits the reaction [Cisplatin results in increased positive regulation of reactive oxygen species biosynthetic process], in Stria Vascularis, Pericytes, Cells, Cultured (PMID 38490643)
- Quercetin inhibits the reaction [Doxorubicin results in increased positive regulation of reactive oxygen species biosynthetic process], in Myocytes, Cardiac (PMID 24902966)
- Quercetin inhibits the reaction [lead acetate results in increased positive regulation of reactive oxygen species biosynthetic process], in Brain (PMID 23855546)
- Quercetin inhibits the reaction [Ethanol results in increased positive regulation of reactive oxygen species metabolic process], in Liver (PMID 24569067)
- Quercetin inhibits the reaction [[Iron co-treated with Ethanol] results in increased positive regulation of reactive oxygen species metabolic process], in Liver (PMID 24569067)
- Quercetin inhibits the reaction [Iron results in increased positive regulation of reactive oxygen species metabolic process], in Liver (PMID 24569067)
- Quercetin inhibits the reaction [4-nitrophenol results in decreased positive regulation of superoxide dismutase activity], in Testis (PMID 23997041)
- Quercetin inhibits the reaction [Doxorubicin results in decreased positive regulation of superoxide dismutase activity], in Myocytes, Cardiac (PMID 24902966)
- Quercetin inhibits the reaction [[myelin oligodendrocyte glycoprotein (35-55) co-treated with Pertussis Toxin co-treated with Freund's Adjuvant] results in increased positive regulation of T-helper 1 cell activation], in Spleen (PMID 38823456)
- Quercetin promotes the reaction [Cyclic AMP results in increased positive regulation of transcription by RNA polymerase II], in Leydig Cells, Cell Line, Tumor (PMID 28668616)
- Quercetin inhibits the reaction [lipopolysaccharide, Escherichia coli O111 B4 results in increased prostaglandin biosynthetic process], in RAW 264.7 Cells (PMID 23353651)
- Quercetin inhibits the reaction [Lipopolysaccharides results in increased prostaglandin biosynthetic process], in RAW 264.7 Cells (PMID 23735482)
- Quercetin inhibits the reaction [Lipopolysaccharides results in increased prostaglandin biosynthetic process], in Macrophages, Cell Line (PMID 21341175)
- TOLLIP protein affects the reaction [Quercetin inhibits the reaction [lipopolysaccharide, Escherichia coli O111 B4 results in increased prostaglandin biosynthetic process]], in RAW 264.7 Cells (PMID 23353651)
- Quercetin results in decreased proteasomal protein catabolic process, in RAW 264.7 Cells (PMID 18809656)
- Quercetin results in decreased protein kinase C activity, in Peritoneal Cavity, T-Lymphocytes (PMID 26076811)
- Quercetin inhibits the reaction [Calcium Chloride results in increased protein modification process], in Aorta (PMID 24337353)
- Quercetin inhibits the reaction [Streptozocin results in increased reactive nitrogen species metabolic process], in Embryo, Mammalian, Neural Tube (PMID 26887929)
- Glutathione promotes the reaction [Quercetin results in decreased reactive oxygen species biosynthetic process], in Macrophages, Cell Line (PMID 25204422)
- Quercetin inhibits the reaction [Benzo(a)pyrene results in increased reactive oxygen species biosynthetic process], in Fibroblasts, Cell Line, Transformed (PMID 28533128)
- Quercetin inhibits the reaction [Calcium Chloride results in increased reactive oxygen species biosynthetic process], in Aorta (PMID 24337353)
- Quercetin inhibits the reaction [Carbon Tetrachloride results in increased reactive oxygen species biosynthetic process], in Liver (PMID 26218279)
- Quercetin inhibits the reaction [Dietary Fats results in increased reactive oxygen species biosynthetic process], in Heart (PMID 27260466)
- Quercetin inhibits the reaction [FANCA gene mutant form results in increased reactive oxygen species biosynthetic process], in Islets of Langerhans, Cells, Cultured (PMID 22482891)
- Quercetin inhibits the reaction [[FANCA gene mutant form results in increased susceptibility to TNF protein] which results in increased reactive oxygen species biosynthetic process], in Islets of Langerhans, Cells, Cultured (PMID 22482891)
- Quercetin inhibits the reaction [Hydrogen Peroxide results in increased reactive oxygen species biosynthetic process], in Tumor Cells, Cultured (PMID 27494022)
- Quercetin inhibits the reaction [Okadaic Acid results in increased reactive oxygen species biosynthetic process], in Hippocampus, Cell Line (PMID 27050422)
- Quercetin inhibits the reaction [TNF protein promotes the reaction [FANCA gene mutant form results in increased reactive oxygen species biosynthetic process]], in Islets of Langerhans, Cells, Cultured (PMID 22482891)
- Quercetin inhibits the reaction [TNF protein results in increased reactive oxygen species biosynthetic process], in Islets of Langerhans, Cells, Cultured (PMID 22482891)
- Quercetin results in decreased reactive oxygen species biosynthetic process, in Peritoneal Cavity, T-Lymphocytes (PMID 26076811)
- Quercetin results in decreased reactive oxygen species biosynthetic process, in Macrophages, Cell Line (PMID 25204422)
- Quercetin inhibits the reaction [Chloroquine results in increased reactive oxygen species metabolic process], in Blood, Leukocytes, Mononuclear (PMID 23607047)
- Quercetin inhibits the reaction [[erastin affects reactive oxygen species metabolic process] which results in increased abundance of Reactive Oxygen Species], in Hippocampus, Neurons, Cell Line, Transformed, Intracellular Space (PMID 36584933)
- Quercetin inhibits the reaction [[Ethylnitrosourea affects reactive oxygen species metabolic process] which results in increased abundance of Reactive Oxygen Species], in Femur, Bone Marrow (PMID 32902906)
- Quercetin inhibits the reaction [[RSL3 compound affects reactive oxygen species metabolic process] which results in increased abundance of Reactive Oxygen Species], in Hippocampus, Neurons, Cell Line, Transformed, Intracellular Space (PMID 36584933)
- 7-oxozeanol inhibits the reaction [Quercetin results in increased regulation of MAPK cascade], in RAW 264.7 Cells (PMID 22711909)
- Quercetin results in increased regulation of MAPK cascade, in RAW 264.7 Cells (PMID 22711909)
- Doxorubicin inhibits the reaction [Quercetin affects regulation of mitochondrial membrane potential], in Skin, Cell Line, Tumor (PMID 15538571)
- Quercetin affects regulation of mitochondrial membrane potential, in Cerebral Cortex, Neurons, Cells, Cultured (PMID 26363153)
- Quercetin affects regulation of mitochondrial membrane potential, in Skin, Cell Line, Tumor (PMID 15538571)
- Quercetin inhibits the reaction [Okadaic Acid affects regulation of mitochondrial membrane potential], in Hippocampus, Cell Line (PMID 27050422)
- Tetradecanoylphorbol Acetate promotes the reaction [Quercetin affects regulation of mitochondrial membrane potential], in Skin, Cell Line, Tumor (PMID 15538571)
- [Quercetin co-treated with Curcumin] inhibits the reaction [Benzo(a)pyrene affects regulation of mitotic cell cycle], in Lung (PMID 28681665)
- Quercetin inhibits the reaction [Benzo(a)pyrene affects regulation of mitotic cell cycle], in Lung (PMID 28681665)
- Quercetin inhibits the reaction [Dietary Fats affects regulation of TOR signaling], in Epididymis, Adipose Tissue (PMID 24025686)
- Quercetin affects response to arsenic-containing substance, in Blood (PMID 37797956)
- Quercetin affects response to arsenic-containing substance, in Liver (PMID 37797956)
- Quercetin affects response to arsenic-containing substance, in Kidney (PMID 37797956)
- [Quercetin affects response to arsenic-containing substance] which affects the abundance of Calcium, in Blood (PMID 37797956)
- [Quercetin affects response to arsenic-containing substance] which affects the expression of PTH protein, in Blood (PMID 37797956)
- [Quercetin affects response to arsenic-containing substance] which results in increased abundance of Arsenic, in Blood (PMID 37797956)
- [Quercetin affects response to arsenic-containing substance] which results in increased abundance of Arsenic, in Liver (PMID 37797956)
- [Quercetin affects response to arsenic-containing substance] which results in increased abundance of Arsenic, in Kidney (PMID 37797956)
- [[Quercetin affects response to arsenic-containing substance] which results in increased abundance of Arsenic] which affects the abundance of Calcitriol, in Blood (PMID 37797956)
- [[Quercetin affects response to arsenic-containing substance] which results in increased abundance of Arsenic] which affects the abundance of Calcium, in Blood (PMID 37797956)
- [[Quercetin affects response to arsenic-containing substance] which results in increased abundance of Arsenic] which affects the expression of PTH protein, in Blood (PMID 37797956)
- Quercetin affects response to lead ion, in Brain (PMID 23855546)
- Quercetin affects response to lead ion, in Blood (PMID 23855546)
- [Quercetin affects response to lead ion] which results in decreased abundance of Lead, in Brain (PMID 23855546)
- [Quercetin affects response to lead ion] which results in decreased abundance of Lead, in Blood (PMID 23855546)
- Quercetin results in decreased response to muscle activity, in Muscle, Skeletal (PMID 27583449)
- Quercetin results in decreased response to muscle activity, in Spinal Cord (PMID 27583449)
- [Quercetin results in decreased response to muscle activity] which results in decreased abundance of Glutathione, in Spinal Cord (PMID 27583449)
- [Quercetin results in decreased response to muscle activity] which results in decreased abundance of Superoxides, in Muscle, Skeletal (PMID 27583449)
- [Quercetin results in decreased response to muscle activity] which results in decreased abundance of Thiobarbituric Acid Reactive Substances, in Muscle, Skeletal (PMID 27583449)
- [Quercetin results in decreased response to muscle activity] which results in decreased abundance of Thiobarbituric Acid Reactive Substances, in Spinal Cord (PMID 27583449)
- [Quercetin results in decreased response to muscle activity] which results in decreased activity of MPO protein, in Muscle, Skeletal (PMID 27583449)
- [Quercetin results in decreased response to muscle activity] which results in decreased activity of NAGLU protein, in Muscle, Skeletal (PMID 27583449)
- [Quercetin results in decreased response to muscle activity] which results in decreased expression of AIF1 mRNA, in Spinal Cord (PMID 27583449)
- [Quercetin results in decreased response to muscle activity] which results in decreased expression of CKM protein, in Blood (PMID 27583449)
- [Quercetin results in decreased response to muscle activity] which results in decreased expression of CYBB mRNA, in Muscle, Skeletal (PMID 27583449)
- [Quercetin results in decreased response to muscle activity] which results in decreased expression of GFAP mRNA, in Spinal Cord (PMID 27583449)
- [Quercetin results in decreased response to muscle activity] which results in decreased expression of IL10 protein, in Muscle, Skeletal (PMID 27583449)
- [Quercetin results in decreased response to muscle activity] which results in decreased expression of IL10 protein, in Spinal Cord (PMID 27583449)
- [Quercetin results in decreased response to muscle activity] which results in decreased expression of IL1B protein, in Muscle, Skeletal (PMID 27583449)
- [Quercetin results in decreased response to muscle activity] which results in decreased expression of IL1B protein, in Spinal Cord (PMID 27583449)
- [Quercetin results in decreased response to muscle activity] which results in decreased expression of MYOD1 mRNA, in Muscle, Skeletal (PMID 27583449)
- [Quercetin results in decreased response to muscle activity] which results in decreased expression of PTGS2 mRNA, in Muscle, Skeletal (PMID 27583449)
- [Quercetin results in decreased response to muscle activity] which results in decreased expression of TNF protein, in Muscle, Skeletal (PMID 27583449)
- [Quercetin results in decreased response to muscle activity] which results in decreased expression of TNF protein, in Spinal Cord (PMID 27583449)
- [Quercetin results in decreased response to muscle activity] which results in decreased phosphorylation of RELA protein, in Muscle, Skeletal (PMID 27583449)
- [Quercetin results in decreased response to muscle activity] which results in increased abundance of Antioxidants, in Muscle, Skeletal (PMID 27583449)
- [Quercetin results in decreased response to muscle activity] which results in increased abundance of Glutathione, in Muscle, Skeletal (PMID 27583449)
- Quercetin inhibits the reaction [bisphenol A results in decreased RNA biosynthetic process], in Liver (PMID 22125951)
- Quercetin inhibits the reaction [bisphenol A results in decreased RNA biosynthetic process], in Kidney (PMID 22125951)
- Quercetin inhibits the reaction [Cisplatin affects sensory perception of sound] (PMID 38490643)
- Mirtazapine promotes the reaction [Quercetin inhibits the reaction [phenylhydrazine results in decreased spermatogenesis]], in Epididymis, Spermatozoa (PMID 38740240)
- Quercetin inhibits the reaction [phenylhydrazine results in decreased spermatogenesis], in Epididymis, Spermatozoa (PMID 38740240)
- Quercetin promotes the reaction [Mirtazapine inhibits the reaction [phenylhydrazine results in decreased spermatogenesis]], in Epididymis, Spermatozoa (PMID 38740240)
- Mirtazapine promotes the reaction [Quercetin inhibits the reaction [phenylhydrazine results in decreased sperm motility]], in Epididymis (PMID 38740240)
- Quercetin inhibits the reaction [phenylhydrazine results in decreased sperm motility], in Epididymis (PMID 38740240)
- Quercetin promotes the reaction [Mirtazapine inhibits the reaction [phenylhydrazine results in decreased sperm motility]], in Epididymis (PMID 38740240)
- Quercetin inhibits the reaction [Diethylstilbestrol results in increased superoxide anion generation], in Spermatogonia, Stem Cells (PMID 28315349)
- [Quercetin co-treated with sodium nitrate] results in increased superoxide dismutase activity, in Fibroblasts, Cells, Cultured (PMID 24860958)
- Quercetin inhibits the reaction [4-nitro-3-cresol results in decreased superoxide dismutase activity], in Testis (PMID 22467373)
- Quercetin inhibits the reaction [Alloxan results in decreased superoxide dismutase activity], in Liver (PMID 24946265)
- Quercetin inhibits the reaction [Alloxan results in decreased superoxide dismutase activity], in Kidney (PMID 24946265)
- Quercetin inhibits the reaction [Alloxan results in decreased superoxide dismutase activity], in Pancreas (PMID 24946265)
- Quercetin inhibits the reaction [Alloxan results in decreased superoxide dismutase activity], in Muscle, Skeletal (PMID 24946265)
- Quercetin inhibits the reaction [Benzo(a)pyrene results in decreased superoxide dismutase activity], in Lung (PMID 18057710)
- Quercetin inhibits the reaction [Cadmium Chloride results in decreased superoxide dismutase activity], in Testis (PMID 21337715)
- Quercetin inhibits the reaction [Carbon Tetrachloride results in decreased superoxide dismutase activity], in Liver (PMID 26218279)
- Quercetin inhibits the reaction [Chloroquine results in decreased superoxide dismutase activity], in Blood, Leukocytes, Mononuclear (PMID 23607047)
- Quercetin inhibits the reaction [Okadaic Acid results in decreased superoxide dismutase activity], in Hippocampus, Cell Line (PMID 27050422)
- Quercetin inhibits the reaction [perfluorooctanoic acid results in decreased superoxide dismutase activity], in Liver (PMID 26054880)
- Quercetin inhibits the reaction [Calcium Chloride results in increased T cell migration], in Aorta (PMID 22728078)
- Mirtazapine promotes the reaction [Quercetin inhibits the reaction [[phenylhydrazine affects testosterone biosynthetic process] which results in decreased abundance of Testosterone]], in Serum (PMID 38740240)
- Quercetin affects testosterone biosynthetic process, in Serum (PMID 32232643)
- [Quercetin affects testosterone biosynthetic process] which results in decreased abundance of Testosterone, in Serum (PMID 32232643)
- Quercetin inhibits the reaction [[phenylhydrazine affects testosterone biosynthetic process] which results in decreased abundance of Testosterone], in Serum (PMID 38740240)
- Quercetin promotes the reaction [Mirtazapine inhibits the reaction [[phenylhydrazine affects testosterone biosynthetic process] which results in decreased abundance of Testosterone]], in Serum (PMID 38740240)
- Quercetin inhibits the reaction [bisphenol A results in decreased translation], in Liver (PMID 22125951)
- Quercetin inhibits the reaction [bisphenol A results in decreased translation], in Kidney (PMID 22125951)
- Quercetin affects the reaction [Dietary Fats affects the reaction [APOE protein affects triglyceride biosynthetic process]], in Plasma (PMID 24017971)
- Quercetin affects the reaction [Ethanol results in increased triglyceride biosynthetic process], in Liver (PMID 24746831)
- Quercetin inhibits the reaction [Dietary Fats results in increased triglyceride biosynthetic process], in Serum (PMID 22447684)
- Quercetin inhibits the reaction [[Ethanol co-treated with Iron Carbonyl Compounds] results in increased triglyceride biosynthetic process], in Liver (PMID 24746831)
- Quercetin inhibits the reaction [Iron Carbonyl Compounds results in increased triglyceride biosynthetic process], in Liver (PMID 24746831)
- Quercetin inhibits the reaction [potassium oxonate results in increased urate biosynthetic process], in Serum (PMID 21909718)
- Quercetin inhibits the reaction [Alloxan results in increased urea cycle], in Serum (PMID 24946265)
- erastin inhibits the reaction [Quercetin inhibits the reaction [[ochratoxin A affects urea metabolic process] which results in increased abundance of Urea]], in Serum (PMID 39053875)
- Quercetin inhibits the reaction [[ochratoxin A affects urea metabolic process] which results in increased abundance of Urea], in Serum (PMID 39053875)
- Quercetin inhibits the reaction [Acetylcholine results in increased vasoconstriction], in Trachea (PMID 23873842)
- Quercetin promotes the reaction [Isoproterenol results in increased vasodilation], in Trachea (PMID 23873842)
- Quercetin inhibits the reaction [Benzo(a)pyrene results in decreased vitamin E biosynthetic process], in Lung (PMID 18057710)
- Quercetin results in decreased wound healing, spreading of cells, in Skin, Cell Line, Tumor (PMID 24275163)
